GABA transporter subfamily
Class: transporter

Members:
1. GAT1: SLC6A1 (solute carrier family 6 member 1)
2. GAT2: SLC6A13 (solute carrier family 6 member 13)
3. GAT3: SLC6A11 (solute carrier family 6 member 11)
4. BGT1: SLC6A12 (solute carrier family 6 member 12)
5. TauT: SLC6A6 (solute carrier family 6 member 6)
6. CT1: SLC6A8 (solute carrier family 6 member 8)